Organism: Borreliella afzelii (strain PKo) (Borrelia afzelii)

Member: Elongation factor P, gene efp (BAPKO_0222), UniProt Q0SNU8
  Location: Cytoplasm
  Function: Involved in peptide bond synthesis. Stimulates efficient translation and peptide-bond synthesis on native or reconstituted 70S ribosomes in vitro. Probably functions indirectly by altering the affinity of the ribosome for aminoacyl-tRNA, thus increasing their reactivity as acceptors for peptidyl transferase.
  Evidence for the pathway: by sequence model

Pathway: polypeptide chain elongation (protein biosynthesis) in Borreliella afzelii (strain PKo) (Borrelia afzelii).
